Pathway: lanosterol biosynthesis
Organism: Arabidopsis thaliana (Mouse-ear cress)

Class: Terpene metabolism

Sub-pathway: lanosterol from farnesyl diphosphate
Step 1 of 3: Squalene synthase 1, gene SQS1 (At4g34640), UniProt P53799, EC 2.5.1.21
  2 (2E,6E)-farnesyl diphosphate + NADPH + H(+) = squalene + 2 diphosphate + NADP(+) [RHEA:32295] PMID:18236008, PMID:7892265
  2 (2E,6E)-farnesyl diphosphate + NADH + H(+) = squalene + 2 diphosphate + NAD(+) [RHEA:32299] PMID:18236008, PMID:7892265
  Cofactors: Mg(2+), Mn(2+)
  Location: Endoplasmic reticulum membrane; Multi-pass membrane protein
  Evidence for the pathway: experimental (PMID:7892265)
Step 2 of 3: Squalene epoxidase 1, gene SQE1 (At1g58440), UniProt Q9SM02, EC 1.14.14.17
  squalene + reduced [NADPH--hemoprotein reductase] + O2 = (S)-2,3-epoxysqualene + oxidized [NADPH--hemoprotein reductase] + H2O + H(+) [RHEA:25282] PMID:17426032
  Cofactors: FAD
  Location: Membrane; Multi-pass membrane protein
  Function: Catalyzes the stereospecific oxidation of squalene to (S)-2,3-epoxysqualene, and is considered to be a rate-limiting enzyme in steroid biosynthesis. Can produce not only oxidosqualene, but also 2,3:22,23-dioxidosqualene. Main squalene epoxidase in the root. Sqe1 mutants may show defects in membrane lipid rafts, impairing the correct localization of RHD2 NADPH oxidase and the proper polarized production of ROS.
Step 2 of 3: Squalene epoxidase 2, mitochondrial, gene SQE2 (At2g22830), UniProt O81000, EC 1.14.14.17
  squalene + reduced [NADPH--hemoprotein reductase] + O2 = (S)-2,3-epoxysqualene + oxidized [NADPH--hemoprotein reductase] + H2O + H(+) [RHEA:25282] PMID:17426032
  Cofactors: FAD
  Location: Mitochondrion membrane; Multi-pass membrane protein
Step 2 of 3: Squalene epoxidase 3, gene SQE3 (At4g37760), UniProt Q8VYH2, EC 1.14.14.17
  squalene + reduced [NADPH--hemoprotein reductase] + O2 = (S)-2,3-epoxysqualene + oxidized [NADPH--hemoprotein reductase] + H2O + H(+) [RHEA:25282] PMID:17426032
  Cofactors: FAD
  Location: Membrane; Multi-pass membrane protein
  Function: Catalyzes the stereospecific oxidation of squalene to (S)-2,3-epoxysqualene, and is considered to be a rate-limiting enzyme in steroid biosynthesis. Can produce not only oxidosqualene, but also 2,3:22,23-dioxidosqualene.
Step 2 of 3: Squalene epoxidase 4, gene SQE4 (At5g24140), UniProt O65403, EC 1.14.14.17
  squalene + reduced [NADPH--hemoprotein reductase] + O2 = (S)-2,3-epoxysqualene + oxidized [NADPH--hemoprotein reductase] + H2O + H(+) [RHEA:25282]
  Cofactors: FAD
  Location: Membrane; Multi-pass membrane protein
  Function: Catalyzes the stereospecific oxidation of squalene to (S)-2,3-epoxysqualene, and is considered to be a rate-limiting enzyme in steroid biosynthesis.
Step 2 of 3: Squalene epoxidase 5, gene SQE5 (At5g24150), UniProt O65404, EC 1.14.14.17
  squalene + reduced [NADPH--hemoprotein reductase] + O2 = (S)-2,3-epoxysqualene + oxidized [NADPH--hemoprotein reductase] + H2O + H(+) [RHEA:25282]
  Cofactors: FAD
  Location: Membrane; Multi-pass membrane protein
  Function: Catalyzes the stereospecific oxidation of squalene to (S)-2,3-epoxysqualene, and is considered to be a rate-limiting enzyme in steroid biosynthesis.
Step 2 of 3: Squalene epoxidase 6, gene SQE6 (At5g24160), UniProt O65402, EC 1.14.14.17
  squalene + reduced [NADPH--hemoprotein reductase] + O2 = (S)-2,3-epoxysqualene + oxidized [NADPH--hemoprotein reductase] + H2O + H(+) [RHEA:25282]
  Cofactors: FAD
  Location: Membrane; Multi-pass membrane protein
